A drug

## Properties
- Formula: C36H47N5O4. H2SO4. C2H6O
- Exact mass: 757.3720
- Mol weight: 757.94

## Efficacy
- Antiviral, HIV protease inhibitor

## Targets
- HIV protease

## Pathways of the targets
- Viral genome structure (ko03230)
- Viral life cycle - HIV-1 (ko03250)

## Metabolism
- Enzyme: CYP3A4

## Interactions
- CYP inhibition: CYP3A4

## Class
- Antiviral
- DG03107  Anti-HIV agent
- DG01647  HIV protease inhibitor
- Metabolizing enzyme substrate
- DG01633  CYP3A/CYP3A4 substrate
- DG02913  CYP3A4 substrate
- Metabolizing enzyme inhibitor
- DG02852  CYP3A/CYP3A4 inhibitor
- DG01522  CYP3A4 inhibitor

Name of this drug: Indinavir sulfate ethanolate (JAN)
KEGG drug D02861
Also called: Crixivan (TN)

## Classification
- Anatomical Therapeutic Chemical (ATC) classification > J ANTIINFECTIVES FOR SYSTEMIC USE > J05 ANTIVIRALS FOR SYSTEMIC USE > J05A DIRECT ACTING ANTIVIRALS > J05AE Protease inhibitors > J05AE02 Indinavir
- Drug groups > Antiviral > DG03107  Anti-HIV agent > DG01647  HIV protease inhibitor > DG00654  Indinavir
- Drug groups > Metabolizing enzyme substrate > DG01633  CYP3A/CYP3A4 substrate > DG02913  CYP3A4 substrate > DG00654  Indinavir
- Drug groups > Metabolizing enzyme inhibitor > DG02852  CYP3A/CYP3A4 inhibitor > DG01522  CYP3A4 inhibitor > DG00654  Indinavir
- Antimicrobials > Antivirals > Polyprotein cleavage inhibitor > HIV protease inhibitor
- Drug metabolizing enzymes and transporters [br08309.html] > Drug metabolizing enzymes

## Comment
- ATC code: J05AE02
- Chemical structure group: DG00654

## Cross-references
- PubChem: 17397018
- LigandBox: D02861
